Relations of Homo sapiens OR1F2P in Comparative Toxicogenomics Database, through Pathway Commons

OR1F2P is affected by benzo[a]pyrene [PMID 27901495]; crocidolite asbestos [PMID 17331233]; valproic acid [PMID 29154799].